Neuroblastoma cells
Organism: Homo sapiens
Source: Exocarta, tissue

Members (1234):
- A2M, AARS1, ABCB1, ABCB11, ABCB4, ABCB6, ABCC1, ABCC9, ABCE1, ABCF2, ABI1, ACAT2, ACLY, ACO2, ACOT7, ACP1, ACSL3, ACSL4, ACTA1, ACTA2, ACTB, ACTBL2, ACTC1, ACTG1, ACTG2, ACTN1, ACTN2, ACTN3, ACTN4, ACTR1A, ACTR1B, ACTR2, ACTR3, ADAM10, ADAMTS2, ADGRL2, ADRM1, AFDN, AHCY, AHCYL1, AHCYL2, AHNAK, AHSG, AIDA, AIMP1, AKR1A1, AKR1B1, AKR1B10, ALB, ALDH9A1
- ALDOA, ALDOC, ALPL, ANAPC2, ANKFY1, ANKRD23, ANKS1A, ANKS1B, ANO6, ANPEP, ANXA2, ANXA4, ANXA5, ANXA6, ANXA7, AP1B1, AP1M1, AP2A1, AP2A2, AP2B1, AP2M1, AP2S1, AP5B1, AP5M1, APP, APRT, ARF1, ARF3, ARF4, ARF5, ARF6, ARFGAP3, ARFIP1, ARHGAP35, ARHGDIA, ARL2, ARL8A, ARL8B, ARPC2, ARPC4, ASB15, ASCC3, ASNS, ASS1, ATAD2B, ATIC, ATP12A, ATP1A1, ATP1A2, ATP1A3
- ATP1A4, ATP1B1, ATP2B1, ATP2B2, ATP2B3, ATP2B4, ATP4A, ATP5F1A, ATP5F1B, ATP6V0A1, ATP6V0D1, ATP6V1A, ATP6V1E1, ATP8A2, ATXN2L, BAIAP2L2, BASP1, BBS4, BCAP31, BCAT1, BCL11A, BICC1, BIN2, BLVRA, BOP1, BRCA2, BRD4, BROX, BSG, BZW1, BZW2, CABP1, CACNA1E, CACNA2D1, CACNA2D2, CACYBP, CAD, CALM1, CALM2, CALM3, CAMKV, CAND1, CAND2, CANX, CAP1, CAPN5, CAPZA1, CAPZA2, CAPZB, CASK
- CBL, CCDC93, CCDC9B, CCNY, CCNYL1, CCT2, CCT3, CCT4, CCT5, CCT6A, CCT6B, CCT7, CCT8, CD200, CD276, CD2AP, CD33, CD59, CD81, CD9, CDC42, CDC42BPA, CDK1, CDK12, CDK13, CDK16, CDK17, CDK2, CDK3, CDK5, CDK6, CEMIP2, CENPE, CEP131, CFL1, CFL2, CHD6, CHMP1A, CHMP1B, CHMP2A, CHMP3, CHMP4B, CHMP5, CHMP6, CIB1, CIT, CKB, CLIC1, CLIC4, CLTA
- CLTC, CLTCL1, CMYA5, CNDP2, CNN1, CNN3, CNNM3, CNNM4, CNOT1, CNOT9, CNP, CNTFR, CNTN1, COL16A1, COL18A1, COL24A1, COL7A1, COPA, COPB1, COPB2, COPG1, COPG2, COPS2, COPS3, COPS4, COPS5, CORO1B, CORO1C, COTL1, CPNE1, CPNE3, CREB5, CRMP1, CROCC, CROCC2, CS, CSDE1, CSE1L, CSK, CSTF3, CTNNA1, CTNNA2, CTNNB1, CTPS1, CTPS2, CUL3, CUL5, CWC25, CYB5R3, CYFIP1
- CYFIP2, CYRIA, CYRIB, DAAM1, DACT1, DARS1, DBH, DBN1, DCD, DCTN1, DDAH1, DDAH2, DDN, DDOST, DDX1, DDX17, DDX39A, DDX39B, DDX3X, DDX3Y, DDX5, DDX6, DENND6A, DHX9, DIAPH1, DIP2A, DIP2B, DIP2C, DIS3L2, DISC1, DLAT, DLG1, DLG2, DNAH17, DNAH2, DNAJA1, DNAJA2, DNAJC13, DNAJC7, DNM1, DNMT3A, DOCK2, DOCK9, DOK7, DPYSL2, DPYSL3, DRG1, DRG2, DSC1, DSP
- DST, DSTN, DYNC1H1, DYNC1LI1, DYTN, EEF1A1, EEF1A2, EEF1B2, EEF1D, EEF1G, EEF2, EFR3A, EFTUD2, EHD1, EHD2, EHD3, EHD4, EHMT2, EIF2B3, EIF2B5, EIF2S1, EIF2S3, EIF3A, EIF3B, EIF3C, EIF3CL, EIF3D, EIF3E, EIF3F, EIF3I, EIF3L, EIF3M, EIF4A1, EIF4A2, EIF4A3, EIF4E, EIF4H, EIF5, EIF5A, EIF5A2, EIF5AL1, ELAVL1, ELOB, EMB, EMILIN1, ENO1, ENO2, ENO3, EPB41, EPB41L2
- EPHB1, EPHB2, EPHB3, EPHB4, EPRS1, ERBB3, ETF1, EXOC2, EXOC3, EXOC6B, EXOC7, EXOC8, EZR, FAM174A, FAM174B, FAM186A, FAM193B, FARP1, FARSB, FASN, FBL, FBN3, FERMT2, FGFR2, FGFR3, FGFR4, FGR, FH, FIGNL1, FKBP4, FLII, FLNA, FLNB, FLNC, FLOT1, FLOT2, FMNL3, FN1, FNDC1, FOXF1, FRMD5, FSCN1, FXR1, FYN, FZD6, G6PD, GAPDH, GAPDHS, GARS1, GART
- GCN1, GDI1, GDI2, GET3, GFAP, GFPT1, GFPT2, GGA1, GGA3, GJC1, GLG1, GLIPR2, GLMN, GLRX3, GNA11, GNA12, GNA13, GNA14, GNAI1, GNAI2, GNAI3, GNAL, GNAO1, GNAQ, GNAS, GNAT1, GNAT2, GNAT3, GNAZ, GNB1, GNB2, GNB3, GNB4, GNG2, GNG5, GNL2, GOLGA7, GPC6, GPR176, GPR179, GRIPAP1, GTSE1, H1-0, H1-1, H1-10, H1-2, H1-3, H1-4, H1-5, H1-6
- H2AC1, H2AC12, H2AC14, H2AC15, H2AC18, H2AC20, H2AC21, H2AC25, H2AC4, H2AC6, H2AC7, H2AJ, H2AX, H2AZ1, H2AZ2, H2BC1, H2BC11, H2BC12, H2BC13, H2BC14, H2BC15, H2BC17, H2BC18, H2BC21, H2BC26, H2BC3, H2BC5, H2BC7, H2BC9, H3-3A, H3-4, H3-5, H3C11, H3C15, H4C4, HCK, HK1, HLA-A, HLA-B, HLA-C, HLA-E, HMCN1, HMGB1, HNRNPA2B1, HNRNPC, HNRNPCL1, HNRNPCL2, HNRNPCL3, HNRNPCL4, HNRNPD
- HNRNPDL, HNRNPF, HNRNPH1, HNRNPH2, HNRNPK, HNRNPL, HNRNPM, HNRNPR, HNRNPU, HPX, HRAS, HSP90AA1, HSP90AB1, HSP90B1, HSPA12A, HSPA1A, HSPA1B, HSPA1L, HSPA2, HSPA4, HSPA4L, HSPA5, HSPA6, HSPA8, HSPA9, HSPB1, HSPD1, HSPG2, HSPH1, HYOU1, IARS1, IDE, IDH1, IDH2, IDH3A, IGF1R, IGF2BP2, IGF2R, IGSF3, IGSF8, ILF2, ILK, IMPDH2, INO80B, INPP5A, INSR, INSRR, INTS3, IPO4, IPO5
- IPO7, IPO8, IPO9, IQGAP1, IQGAP2, IQGAP3, IRS2, IRS4, ISCU, ISG20L2, IST1, ITCH, ITGA1, ITGA2, ITGA3, ITGA5, ITGA6, ITGAV, ITGB1, ITGB3, ITGB5, ITPR3, JAK1, JAKMIP1, JMJD1C, JPH3, JUP, KARS1, KATNAL2, KCNS3, KCNT1, KDM6B, KIAA1217, KIDINS220, KIF17, KIF1B, KIF23, KIF26A, KIF3C, KIF5A, KIF5B, KIF5C, KLHDC10, KMT2D, KPNA2, KPNB1, KRAS, KRT1, KRT10, KRT12
- KRT13, KRT14, KRT15, KRT16, KRT17, KRT19, KRT2, KRT20, KRT25, KRT27, KRT28, KRT3, KRT4, KRT5, KRT6A, KRT6B, KRT6C, KRT7, KRT75, KRT76, KRT77, KRT79, KRT8, KRT9, LAMA5, LAMP1, LAMTOR1, LANCL2, LAP3, LARS1, LCK, LDHA, LDHB, LEPROTL1, LGALS1, LIMS1, LIMS4, LINGO1, LLGL1, LNPEP, LPGAT1, LRPPRC, LRRC15, LRRC8A, LRRK2, LTA4H, LYN, LZTR1, M6PR, MACROH2A1
- MACROH2A2, MADD, MAGED2, MAP1B, MAP4K4, MAPK1, MAPK3, MAPK8IP1, MARCKSL1, MARS1, MAT2A, MBLAC2, MCM7, MCMBP, MDH1, MDH2, MDK, MDN1, ME3, MET, MFGE8, MFSD1, MINK1, MLEC, MOGS, MOV10, MPHOSPH6, MSL1, MSN, MTHFD1, MTOR, MVP, MYADM, MYCBP2, MYG1, MYH10, MYH11, MYH14, MYH9, MYL6, MYL6B, MYO16, MYO18A, MYO1A, MYO1B, MYO1C, MYO5A, MYO6, NAA15, NAA16
- NAALAD2, NANS, NAP1L1, NAP1L4, NAPA, NAPG, NARS1, NCAM1, NCKAP1, NCSTN, NEDD9, NFATC1, NIBAN1, NISCH, NME1, NME2, NOP14, NPEPPS, NPTN, NRAS, NRP1, NSF, NTRK2, NUDCD2, OBSCN, OLA1, OPA3, OSBP, OTUD7A, PA2G4, PABPC1, PABPC1L, PABPC3, PABPC4, PABPC5, PACSIN2, PACSIN3, PAFAH1B3, PAICS, PALS2, PANK2, PANK4, PARP1, PCBP1, PCBP2, PCBP3, PCDH1, PCLO, PCNA, PDCD6
- PDCD6IP, PDIA6, PEAK1, PFDN2, PFKL, PFKM, PFKP, PFN1, PFN2, PGAM1, PGAM2, PGD, PGK1, PHB1, PHB2, PHF23, PHGDH, PI4KA, PIN1, PIP4K2A, PIP4K2B, PIP4K2C, PIP5K1A, PKLR, PKM, PLCB4, PLCD3, PLCL2, PLEC, PLSCR3, PLXNA1, PLXNA2, PLXNA3, PLXNA4, PLXNB2, PMM2, POP1, POTEE, POTEF, POTEI, POTEJ, PPA1, PPAT, PPFIA1, PPFIA2, PPFIBP1, PPFIBP2, PPIA, PPID, PPME1
- PPP1CA, PPP1CB, PPP1CC, PPP2CA, PPP2CB, PPP2R1A, PPP2R1B, PPP2R2A, PPP2R5C, PPP2R5E, PPP5C, PRDX1, PRDX2, PRDX5, PRDX6, PREP, PRKAA1, PRKAA2, PRKAB2, PRKACA, PRKACB, PRKAG1, PRKAR1A, PRKAR2B, PRKCA, PRKDC, PRKX, PRMT1, PRMT5, PRPF8, PRPS1, PRPS1L1, PRPS2, PRPSAP1, PRPSAP2, PRRT3, PRSS48, PSAT1, PSMA3, PSMA4, PSMA5, PSMA6, PSMA7, PSMA8, PSMC1, PSMC2, PSMC3, PSMC4, PSMC5, PSMC6
- PSMD1, PSMD11, PSMD12, PSMD13, PSMD14, PSMD2, PSMD3, PSMD6, PSMD7, PTBP1, PTBP3, PTGES3, PTGFRN, PTK7, PTP4A2, PTPRA, PTPRF, PURA, PYGB, PYGM, QARS1, RAB10, RAB11A, RAB11B, RAB13, RAB14, RAB1A, RAB1B, RAB23, RAB32, RAB34, RAB3A, RAB3B, RAB3C, RAB3D, RAB3GAP2, RAB4A, RAB5A, RAB5B, RAB5C, RAB6A, RAB6B, RAB7A, RAB8A, RAC1, RAC2, RAC3, RACK1, RALA, RALB
- RAN, RANBP1, RANGAP1, RAP1A, RAP1B, RAP1GDS1, RAP2A, RAP2B, RAP2C, RAPGEF3, RAPGEF6, RARA, RARS1, RASA2, RASA3, RBBP6, RBBP7, RBP1, RCC2, RCL1, RDX, REL, RET, RHEB, RHOA, RHOB, RHOC, RHOG, RIC8B, RICTOR, RNPEP, RO60, ROCK2, RPGRIP1L, RPL10A, RPL12, RPL13, RPL13A, RPL14, RPL15, RPL19, RPL23, RPL24, RPL27, RPL28, RPL3, RPL30, RPL31, RPL34, RPL35
- RPL36, RPL4, RPL6, RPL7, RPL7A, RPL8, RPLP0, RPN1, RPS11, RPS12, RPS13, RPS14, RPS15, RPS15A, RPS16, RPS18, RPS19, RPS2, RPS20, RPS24, RPS25, RPS26, RPS27, RPS27A, RPS27L, RPS3, RPS3A, RPS4X, RPS4Y1, RPS4Y2, RPS5, RPS6, RPS8, RPSA, RRAGA, RRAGB, RRAGC, RRAGD, RREB1, RRM1, RSPRY1, RTCB, RTL1, RUVBL1, RUVBL2, RYR2, SACS, SAMD4A, SAP30, SARS1
- SBDS, SBSN, SCAMP3, SCARB2, SCRIB, SCRT1, SDCBP, SEC22B, SEC61B, SERPINF1, SESTD1, SF3B3, SFMBT1, SFN, SFPQ, SH2B1, SHMT1, SHMT2, SHROOM3, SIPA1L1, SLC12A2, SLC16A1, SLC16A3, SLC1A4, SLC1A5, SLC25A31, SLC25A4, SLC25A5, SLC25A6, SLC2A1, SLC2A14, SLC2A3, SLC35D2, SLC38A1, SLC39A6, SLC3A2, SLC44A1, SLC4A7, SLC4A8, SLC6A8, SLC6A9, SLC7A1, SLC7A5, SLC9C1, SLCO3A1, SMARCC2, SMC2, SNAP23, SNAP25, SNCB
- SND1, SNF8, SNRPD3, SNTB2, SNX18, SNX25, SNX27, SNX3, SNX33, SORBS1, SOX1, SPECC1L, SPIRE1, SPTAN1, SPTB, SPTBN1, SPTBN5, SRC, SRI, SRM, SRSF1, SSBP1, SSPOP, ST13, STAG2, STAG3, STAM, STAT3, STAU1, STIP1, STK24, STK25, STK26, STMN1, STOM, STRAP, STUB1, STX12, STX1A, STX1B, STX4, STX7, STXBP1, STXBP3, SYCP2, SYMPK, SYNCRIP, SYNJ2, SYT1, SYT5
- SYTL5, SZT2, TACC2, TAF10, TAGLN2, TAOK1, TAOK2, TAOK3, TARDBP, TARS1, TBC1D15, TBC1D32, TBCE, TCP1, TENM3, TENM4, TESK1, TFRC, TGFBR2, THSD7A, THY1, TLN1, TLN2, TNFAIP2, TNIK, TNPO1, TNPO2, TNPO3, TOLLIP, TOP1, TOP2A, TOP2B, TPBGL, TPI1, TPP2, TPPP, TRAP1, TRAPPC3, TRIM28, TRIP12, TSG101, TSHZ1, TSPAN14, TSPAN9, TSPYL4, TTC38, TTC7B, TTLL12, TTN, TTYH3
- TUBA1A, TUBA1B, TUBA1C, TUBA3C, TUBA3D, TUBA3E, TUBA4A, TUBA8, TUBAL3, TUBB, TUBB1, TUBB2A, TUBB2B, TUBB3, TUBB4A, TUBB4B, TUBB6, TUBB8, TUFM, TXNL1, UBA1, UBA2, UBA52, UBB, UBC, UBE2D3, UBE2V1, UCHL3, UCK2, UGP2, UNC5D, UNC80, UPF1, USO1, USP14, USP5, USP9X, UTRN, VAMP1, VAMP2, VAMP3, VAMP8, VARS1, VAT1, VAT1L, VCL, VCP, VDAC1, VDAC2, VDAC3
- VPS11, VPS26A, VPS35, VPS36, VPS37B, VPS37C, VPS4A, VPS4B, VPS51, VTA1, WASF2, WASL, WDR1, WDR48, XPNPEP1, XPO1, XPOT, YARS1, YBX1, YBX2, YES1, YTHDC2, YWHAB, YWHAE, YWHAG, YWHAH, YWHAQ, YWHAZ, ZFAND5, ZMYM1, ZNF217, ZNF541, ZNF764, ZNF862